Pathway figure: Activation Mechanism of the TLR4/Rac1/NLRP3 Pathway in AD
Paper: Mechanistic Role of Astrocytic Rac1 Protein in Alzheimer's Disease. Fengwen Jiang, et al. Aging Dis. 2026 Jun 9;17(4). PMC13256568, F3
Candidate Homo sapiens genes, from OCR of the figure and alias matching: APP, TLR4, NLRP3, RAC1
Candidate Mus musculus genes, from OCR of the figure and alias matching: App, Tlr4, Nlrp3, Rac1, Il1

Caption: Activation Mechanism of the TLR4/Rac1/NLRP3 Pathway in AD. In AD, Aβ specifically binds to TLR4, inducing conformational changes in TLR4 that trigger a downstream signaling cascade. This cascade activates Rac1, which potentiates the activity of the NLRP3 inflammasome. The NLRP3 inflammasome recruits ASC and caspase-1 to form a functional complex. Activated caspase-1 then cleaves the precursor cytokines pro-IL-1β and pro-IL-18 into their mature forms, IL-1β and IL-18, driving neuroinflammation. Created with BioRender.com
